SLC33A1 (Homo sapiens): relations recorded in Comparative Toxicogenomics Database

SLC33A1 is affected by (-)-epigallocatechin 3-gallate [PMID 22079256]; 17beta-hydroxy-5alpha-androstan-3-one [PMID 29581250]; Copper [PMID 20971185]; FR900359 [PMID 37730182]; N(alpha)-methyl-L-tryptophan [PMID 31054353]; Resveratrol [PMID 23557933]; Zinc deficiency [PMID 18593933]; aflatoxin B1 [PMID 22100608, 27153756]; aristolochic acid A [PMID 33212167]; avobenzone [PMID 31016361]; benzo[a]pyrene [PMID 32234424]; bisphenol A [PMID 21786754, 30903817]; copper(II) sulfate [PMID 19549813]; cyclosporin A [PMID 20106945, 21632981, 25562108, 27989131]; ivermectin [PMID 32959892]; naphthoquinone [PMID 23811387]; paracetamol [PMID 21420995]; perfluorooctanoic acid [PMID 36326898]; potassium chromate [PMID 22079256]; quercetin [PMID 21632981]; sodium arsenite [PMID 28595984, 34032870]; tunicamycin [PMID 22378314]; valproic acid [PMID 19136453, 23179753].